# LiuR regulon

Organism: Shewanella piezotolerans WP3
Source: RegPrecise 3
Regulator type: Transcription factor
Regulation mode: repressor
Size: 26 genes in 8 operons
Method: comparative genomics reconstruction; positions are relative to the first gene's start codon

Regulated operons:
Operon bkdA1-bkdA2-bkdB
  Site: GTTTACGTTAACGTAATG at -92 (score 6.2)
  bkdA1 (swp_2606): 3-methyl-2-oxobutanoate dehydrogenase complex, E1 component, alpha subunit
  bkdA2 (swp_2605): 3-methyl-2-oxobutanoate dehydrogenase complex, E1 component, beta subuni
  bkdB (swp_2604): 3-methyl-2-oxobutanoate dehydrogenase complex, E2 component
Operon gltB-gltD
  Site: GTTTACGTAAAGGTAAAC at -185 (score 6)
  gltB (swp_3803): glutamate synthase, large subunit
  gltD (swp_3804): glutamate synthase, small subunit
Operon ldh
  Site: CTTTACGTTAACGTAAAG at -175 (score 6.5)
  ldh (swp_1857): leucine dehydrogenase
Operon aceB
  Site: TTTTACGTTAACGTAAGA at -564 (score 5.6)
  aceB (swp_1433): malate synthase A
Operon thrA-thrB-thrC
  Site: GTTTACGTTAACGTAACA at -367 (score 5.8)
  thrA (swp_3750): aspartate kinase
  thrB (swp_3749): homoserine kinase
  thrC (swp_3748): threonine synthase
Operon liuR-liuA-liuB-liuC-liuD-swp_3446-liuE
  Site: CTTTACCTTTACGTAAAC at -28 (score 6)
  liuR (swp_3441): branched chain amino acid metabolism regulator, MerR family
  liuA (swp_3442): isovaleryl-CoA dehydrogenase
  liuB (swp_3443): 3-methylcrotonyl CoA carboxylase, beta subunit
  liuC (swp_3444): methylglutaconyl-CoA hydratase
  liuD (swp_3445): methylcrotonyl-CoA carboxylase, biotin-containing subunit
  swp_3446: hypothetical protein swp_3446
  liuE (swp_3448): hydroxymethylglutaryl-CoA lyase
Operon ivdA-ivdB-ivdC-ivdD-ivdE-ivdF-ivdG
  Site: CTTTACGTTCGCGTAAAC at -206 (score 5.9)
  ivdA (swp_3387): 3-ketoacyl-CoA thiolase
  ivdB (swp_3386): methylmalonate-semialdehyde dehydrogenase
  ivdC (swp_3385): branched-chain acyl-CoA dehydrogenase
  ivdD (swp_3384): enoyl-CoA hydratase
  ivdE (swp_3383): 3-hydroxyisobutyryl-CoA hydrolase
  ivdF (swp_3382): 3-hydroxyisobutyrate dehydrogenase
  ivdG (swp_3381): 3-hydroxyacyl-CoA dehydrogenase
Operon etfB-etfA
  Site: GTTGACGTTAACGTCAAC at -116 (score 5.9)
  etfB (swp_3472): electron transfer flavoprotein, beta subunit
  etfA (swp_3471): electron transfer flavoprotein, alpha subunit

Biological process: Branched-chain amino acid degradation
Regulator family: MerR
Regulator locus tag: swp_3441
Regulog: LiuR - Shewanellaceae
